Reaction: ATP + Coenzyme A + 3alpha,7alpha,12alpha-Trihydroxy-5beta-cholanate <-> Diphosphate + AMP + Choloyl-CoA (SABIO-RK)